# Wee2 (WEE1 homolog 2 (S. pombe))

Organism: Mus musculus
Source: PhosphoSitePlus regulatory sites

Modified sites with a known effect (1):
- S15 phosphorylation: QGLNKKLsFSFCEED | function: enzymatic activity, induced | process: cell cycle regulation | PMID 23616086

Protein type: EC 2.7.10.2; KINASE; Kinase, protein; Protein kinase, Other; Protein kinase, Ser/Thr (non-receptor); Protein kinase, tyrosine (non-receptor)
UniProt: Q66JT0
